Operon: yjlC to ndh operon
Species: Bacillus subtilis 168
Database: SubtiWiki

Genes in order:
1. yjlC (BSU_12280): essential subunit of NADH dehydrogenase Ndh-YjlC
2. ndh (BSU_12290): NADH dehydrogenase (Menaquinone 7 & no proton)

Repressed by: resD, rex
Negative regulation: stringent response
